MNXR195281: 3-dehydroquinate synthase

Reaction: (6R)-6-Fluorodehydroquinate + phosphate = (3R)-3-Fluoro-3-deoxy-D-arabino-heptulosonate 7-phosphate
Not balanced or not checked.
Compounds:
- (6R)-6-Fluorodehydroquinate (MNXM1137557; sabiorkM:32396)
- phosphate (MNXM9; chebi:43474), HO4P, charge -2, SMILES [H]OP(=O)([O-])[O-]
- (3R)-3-Fluoro-3-deoxy-D-arabino-heptulosonate 7-phosphate (MNXM1137558; sabiorkM:32397)
EC numbers: 4.2.3.4 (3-dehydroquinate synthase)

The same reaction in each source database:
- SABIO-RK 15919: (3R)-3-Fluoro-3-deoxy-D-arabino-heptulosonate 7-phosphate = Phosphate + (6R)-6-Fluorodehydroquinate
